Organism: Escherichia coli K-12 MG1655
EC: 4.1.99.12
Location: Cell membrane; Peripheral membrane protein (Potential)
General function: Involved in 3,4-dihydroxy-2-butanone-4-phosphate synthase activity
Specific function: Catalyzes the conversion of D-ribulose 5-phosphate to formate and 3,4-dihydroxy-2-butanone 4-phosphate

Reactions
D-Ribulose 5-phosphate <=> 3,4-Dihydroxy-2-butanone-4-P + Formic acid

Metabolites
1-Deoxy-L-glycero-tetrulose 4-phosphate; 3,4-Dihydroxy-2-butanone-4-P; D-Ribulose 5-phosphate; Formic acid; Hydrogen ion

Gene Ontology
Function: 3,4-dihydroxy-2-butanone-4-phosphate synthase activity; carbon-carbon lyase activity; catalytic activity; lyase activity
Process: metabolic process; nitrogen compound metabolic process; riboflavin biosynthetic process; riboflavin metabolic process

References
PMID 9278503, PMID 16738553, PMID 11687623, PMID 11342130, PMID 1917833, PMID 1597419, PMID 1314093

Protein: 3,4-dihydroxy-2-butanone 4-phosphate synthase (ribB, b3041, UniProt P0A7J0); also called DHBP synthase